UGDH (UDP-glucose 6-dehydrogenase)
Signalling relations curated in SPIKE. Organism: Homo sapiens.

Interacts with: AK5 (IP) [PMID 16169070]; GRB2 (Y2H) [PMID 17145710]